EC 1.14.13.149: phenylacetyl-CoA 1,2-epoxidase (BRENDA)
Reaction: phenylacetyl-CoA + NADPH + H+ + O2 = 2-(1,2-epoxy-1,2-dihydrophenyl)acetyl-CoA + NADP+ + H2O
Class: Oxidoreductases > Acting on paired donors, with incorporation or reduction of molecular oxygen > With NADH or NADPH as one donor, and incorporation of one atom of oxygen into the other donor
Synonyms: PaaABCDE, PaaABCE, PaaAC, PaaAC(D)
BRENDA pathways: phenylacetate degradation (aerobic)
MetaCyc pathways: phenylacetate degradation I (aerobic)

Protein in Escherichia coli: studied in [Teufel 2010, Grishin 2010]; paaC (P76079) [Grishin 2011]
Substrates and products in Escherichia coli: phenylacetyl-CoA + O2 + NADPH + H+ => 2-(1,2-epoxy-1,2-dihydrophenyl)acetyl-CoA + H2O + NADP+ [Teufel 2010]; phenylacetyl-CoA + O2 + NADPH + H+ -> 2-(1,2-epoxy-1,2-dihydrophenyl)acetyl-CoA + H2O + NADP+ (true substrate) [Grishin 2010]
Cofactors in Escherichia coli: NADPH [Teufel 2010, Grishin 2010]
Metals and ions in Escherichia coli: the enzyme shows low affinity for iron, some rearrangement of the protein is induced by iron binding [Grishin 2010]; Fe2+ (the protein contains a di-iron center) [Grishin 2011]
Activators (+) in Escherichia coli: maltose-binding protein-tagged PaaD added separately does not affect the specific activity of PaaABCE significantly [Teufel 2010]
Subunits in Escherichia coli: heterotetramer (dimer of heterodimers) [Grishin 2011]
Stability in Escherichia coli: the ability of PaaABC(D)E to oxygenate its substrate is largely lost within 5 min in an enzymatic assay (50 mMTris-HCl (pH 8.0) at 30°C) [Teufel 2010]
Crystal structure in Escherichia coli: hanging drop vapor diffusion method, in the absence of a bound ligand (with 100 mM N-(2-acetamido)-iminodiacetic acid pH 5.5) as well as in complexes with CoA, 3-hydroxybutyryl-CoA, benzoyl-CoA and phenylacetyl-CoA, using either 0.1 M PIPES pH 6.5, 15% (w/v) PEG 550 monomethyl ether or 0.1 M PIPES pH 6.5, 5% (v/v) 2-propanol, 5% (w/v) PEG 550 monomethyl ether [Grishin 2010]; hanging drop vapor diffusion method, PaaAC with acetyl-CoA is crystallized in 0.1 M sodium citrate buffer, pH 5.5, and 15% (w/v) PEG 6000 (Fluka). Crystals of ligand-free PaaAC are obtained in 100 mM N-(2-acetamido)-iminodiacetic acid, pH 5.5 [Grishin 2011]
Cloning in Escherichia coli: expressed in Pseudomonas sp. strain Y2 [Teufel 2010]; expressed in Escherichia coli BL21(DE3) cells [Grishin 2010]
Purification in Escherichia coli: amylose resin column chromatography [Teufel 2010]; Ni-NTA column chromatography and Superose 12 gel filtration [Grishin 2010, Grishin 2011]
Names used in Escherichia coli: PaaABCDE [Teufel 2010]; PaaAC(D) [Teufel 2010]; PaaAC [Grishin 2010]; PaaAC (part of the phenylacetic acid-CoA,oxygenase complex) [Grishin 2011]

Protein in Pseudomonas sp.: studied in [Teufel 2012]
Substrates and products in Pseudomonas sp.: epoxyphenylacetyl-CoA + O2 + NADPH + H+ -> ? (the di-iron center of PaaABCE also deoxygenates epoxyphenylacetyl-CoA, which occurs when phenylacetyl-CoA is largely used up) [Teufel 2012]; he non-physiological substrate benzoyl-CoA is not transformed to detectable products [Teufel 2012]; phenylacetyl-CoA + O2 + NADPH + H+ -> 2-(1,2-epoxy-1,2-dihydrophenyl)acetyl-CoA + H2O + NADP+ [Teufel 2012]
Cofactors in Pseudomonas sp.: FAD [Teufel 2012]; NADPH [Teufel 2012]
Metals and ions in Pseudomonas sp.: Fe2+ (contains a catalytic di-iron center) [Teufel 2012]
Inhibitors (-) in Pseudomonas sp.: benzoyl-CoA [Teufel 2012]
KM in Pseudomonas sp.: 0.003 mM for O2 (at pH 8.0 and 30°C) [Teufel 2012]; 0.006 mM for epoxyphenylacetyl-CoA (at pH 8.0 and 30°C) [Teufel 2012]; 0.023 mM for NADPH (at pH 8.0 and 30°C) [Teufel 2012]
Function in Pseudomonas sp.: metabolism (bifunctional PaaABCE acts as a phenylacetyl-CoA ring-1,2-epoxidase/ring-1,2-epoxyphenylacetyl-CoA deoxygenase) [Teufel 2012]
pH optimum in Pseudomonas sp.: 8 [Teufel 2012]
Cloning in Pseudomonas sp.: expressed in Escherichia coli BL21(DE3) cells [Teufel 2012]
Purification in Pseudomonas sp.: amylose resin column chromatography [Teufel 2012]
Names used in Pseudomonas sp.: PaaABCE [Teufel 2012]

Protein in Burkholderia cenocepacia: studied in [Pribytkova 2014]; A0A1V6KKT5, A0A125H2T4, A0A2N9CKU5, A0A088UAI6, A0A7G6UV70 (A0A1V6KKT5 i.e. subunit PaaA, A0A125H2T4 i.e. subunit PaaB, A0A2N9CKU5 i.e. subunit PaaC, A0A088UAI6 i.e. subunit PaaD, and A0A7G6UV70 i.e. subunit PaaE) [Lightly 2019]
Function in Burkholderia cenocepacia: malfunction (inhibition of quorum sensing by release of phenylacetic acid leads to attenuated virulence of the Burkholderia cenocepacia paaABCDE mutant. Burkholderia cenocepacia paaA and paaE mutants, in which the paaABCDE gene cluster is interrupted, are defective in PAA degradation and are attenuated for virulence in the nematode host model Caenorhabditis elegans. While the mutants of the PAA-CoA monooxygenase complex re attenuated for pathogenicity, mutants of the ring opening or beta-oxidation steps are not, possibly because some by-products are required for pathogenicity but not produced in DELTApaaABCDE. Phenotypes, overview) [Pribytkova 2014]; metabolism (the enzyme complex is involved in the phenylacteic acid, PAA, degradation pathway, overview) [Pribytkova 2014]; physiological function (the phenylacetic acid degradation pathway of Burkholderia cenocepacia is active during cystic fibrosis-like conditions and is necessary for full pathogenicity of Burkholderia cenocepacia in nematode and rat infection models. Pathogenicity against Caenorhabditis elegans, increased with exogenous N-octanoyl-L-homoserine lactone) [Pribytkova 2014]; physiological function (loss of PaaABCDE decreases virulence. Deletion of either ligase PaaK or PaaABCDE leads to higher levels of released phenylacetic acid but no differences in levels of internal accumulation compared to the wild-type level. Removal of PaaABCDE in a LuxIR-like quorum sensing system CepR mutant does not impact its attenuated phenotype) [Lightly 2019]
Variants in Burkholderia cenocepacia: Burkholderia cenocepacia paaA and paaE mutants, in which the paaABCDE gene cluster is interrupted, are defective in PAA degradation and are attenuated for virulence in the nematode host model Caenorhabditis elegans. While the mutants of the PAA-CoA monooxygenase complex re attenuated for pathogenicity, mutants of the ring opening or beta-oxidation steps are not. henotypes, overview [Pribytkova 2014]
Cloning in Burkholderia cenocepacia: paaABCDE gene cluster [Pribytkova 2014]
Names used in Burkholderia cenocepacia: PaaABCDE [Pribytkova 2014, Lightly 2019]; phenylacetyl-CoA monooxygenase [Pribytkova 2014]; ring 1,2 phenylacetyl-CoA epoxidase [Pribytkova 2014]

Protein in Pseudomonas sp. Y2: studied in [Teufel 2012]
Substrates and products in Pseudomonas sp. Y2: epoxyphenylacetyl-CoA + O2 + NADPH + H+ -> ? (the di-iron center of PaaABCE also deoxygenates epoxyphenylacetyl-CoA, which occurs when phenylacetyl-CoA is largely used up) [Teufel 2012]; he non-physiological substrate benzoyl-CoA is not transformed to detectable products [Teufel 2012]; phenylacetyl-CoA + O2 + NADPH + H+ -> 2-(1,2-epoxy-1,2-dihydrophenyl)acetyl-CoA + H2O + NADP+ [Teufel 2012]

Protein in Burkholderia cenocepacia K56-2: studied in [Pribytkova 2014]

References:
[Teufel 2010] Teufel, R.; Mascaraque, V.; Ismail, W.; Voss, M.; Perera, J.; Eisenreich, W.; Haehnel, W.; Fuchs, G. Bacterial phenylalanine and phenylacetate catabolic pathway revealed (2010), Proc. Natl. Acad. Sci. USA, 107, 14390-14395.
[Grishin 2010] Grishin, A.; Ajamian, E.; Zhang, L.; Cygler, M. Crystallization and preliminary X-ray analysis of PaaAC, the main component of the hydroxylase of the Escherichia coli phenylacetyl-coenzyme A oxygenase complex (2010), Acta Crystallogr. Sect. F, 66, 1045-1049.
[Grishin 2011] Grishin, A.; Ajamian, E.; Tao, L.; Zhang, L.; Menard, R.; Cygler, M. Structural and functional studies of the Escherichia coli phenylacetyl-CoA monooxygenase complex (2011), J. Biol. Chem., 286, 10735-10743.
[Teufel 2012] Teufel, R.; Friedrich, T.; Fuchs, G. An oxygenase that forms and deoxygenates toxic epoxide (2012), Nature, 483, 359-362.
[Pribytkova 2014] Pribytkova, T.; Lightly, T.; Kumar, B.; Bernier, S.; Sorensen, J.; Surette, M.; Cardona, S. The attenuated virulence of a Burkholderia cenocepacia paaABCDE mutant is due to inhibition of quorum sensing by release of phenylacetic acid (2014), Mol. Microbiol., 94, 522-536 .
[Lightly 2019] Lightly, T.; Frejuk, K.; Groleau, M.; Chiarelli, L.; Ras, C.; Buroni, S.; Deziel, E.; Sorensen, J.; Cardona, S. Phenylacetyl coenzyme a, not phenylacetic acid, attenuates CepIR-regulated virulence in Burkholderia cenocepacia (2019), Appl. Environ. Microbiol., 85, e01594 .